ModelSEED biochemistry: compounds

a tRNA containing 2'-O-methylcytosine (cpd26549): formula C10H13N3O11P2R2, charge -2; SMILES *OP(=O)([O-])OC[C@H]1O[C@@H](n2ccc(N)nc2=O)[C@H](OC)[C@@H]1OP(=O)([O-])O*; synonyms a 2'-O-methylcytosine in tRNA; MetaCyc CPD0-963
hexanediol 1,6-bisphosphate (cpd26550): formula C6H13O8P2, charge -3, mass 278.0; SMILES O=P([O-])([O-])OCCCCCCOP(=O)([O-])O; InChIKey WEFLHIGSMGJZMW-UHFFFAOYSA-K; synonyms hexanediol-1,6-diphosphate; MetaCyc CPD0-967
MAPc (cpd26572): formula C83H159O7R, charge 0; SMILES *O[C@@H]1O[C@H](COC(=O)C(CCCCCCCCCCCCCCCCCCCCCCCCCC)[C@H](O)CCCCCCCCCCCCCCCC2CC2CCCCCCCCCCC2CC2CCCCCCCCCCCCCCCCCC)[C@@H](O)[C@@H]1O; synonyms CPD1G-1531; a mycolyl-arabinogalactan-peptidoglycan complex; arabinogalactan-mycolate; mAGP; mycolyl-arabinogalactan-peptidoglycan complex; mycolylarabinogalactan; MetaCyc CPD1G-1531; reaction: Mycobacterial-Arabinogalactans + CPD1G-1344 <=> TRHL + MAPc (rxn26572)
arabinogalactan-cis-methoxy-mycolate (cpd26573): formula C90H175O8R, charge 0; SMILES *O[C@@H]1O[C@H](COC(=O)C(CCCCCCCCCCCCCCCCCCCCCCCC)[C@H](O)CCCCCCCCCCCCCCCCCC2CC2CCCCCCCCCCCCCCCCC(OC)C(C)CCCCCCCCCCCCCCCCCC)[C@@H](O)[C@@H]1O; MetaCyc CPD1G-1532; reaction: trehalose-cis-methoxy-mono-mycolate + Mycobacterial-Arabinogalactans <=> TRHL + arabinogalactan-cis-methoxy-mycolate (rxn26573)
arabinogalactan-trans-methoxy-mycolate (cpd26574): formula C91H177O8R, charge 0; SMILES *O[C@@H]1O[C@H](COC(=O)C(CCCCCCCCCCCCCCCCCCCCCCCCCC)[C@H](O)CCCCCCCCCCCCCCCC2CC2C(C)CCCCCCCCCCCCCCCC(OC)C(C)CCCCCCCCCCCCCCCCCC)[C@@H](O)[C@@H]1O; MetaCyc CPD1G-1533; reaction: trehalose-trans-methoxy-mono-mycolate + Mycobacterial-Arabinogalactans <=> TRHL + arabinogalactan-trans-methoxy-mycolate (rxn26574)
arabinogalactan-cis-keto-mycolate (cpd26575): formula C91H175O8R, charge 0; SMILES *O[C@@H]1O[C@H](COC(=O)C(CCCCCCCCCCCCCCCCCCCCCCCC)[C@H](O)CCCCCCCCCCCCCCCCCCCC2CC2CCCCCCCCCCCCCCCCC(=O)C(C)CCCCCCCCCCCCCCCCCC)[C@@H](O)[C@@H]1O; MetaCyc CPD1G-1534; reaction: trehalose-cis-keto-mono-mycolate + Mycobacterial-Arabinogalactans <=> TRHL + arabinogalactan-cis-keto-mycolate (rxn26575)
arabinogalactan-trans-keto-mycolate (cpd26576): formula C91H175O8R, charge 0; SMILES *O[C@@H]1O[C@H](COC(=O)C(CCCCCCCCCCCCCCCCCCCCCCCCCC)[C@H](O)CCCCCCCCCCCCCCCCC2CC2C(C)CCCCCCCCCCCCCCCCC(=O)C(C)CCCCCCCCCCCCCCCCC)[C@@H](O)[C@@H]1O; MetaCyc CPD1G-1535; reaction: trehalose-trans-keto-mono-mycolate + Mycobacterial-Arabinogalactans <=> TRHL + arabinogalactan-trans-keto-mycolate (rxn26576)
mBBr (cpd26577): formula C10H11BrN2O2, charge 0, mass 271.0; SMILES Cc1c(C)n2c(CBr)c(C)c(=O)n2c1=O; InChIKey AHEWZZJEDQVLOP-UHFFFAOYSA-N; synonyms monobromobimane; MetaCyc CPD1G-159; reaction: Mycothiol + mBBr <=> H+ + HBr + MSmB (rxn26531)
AcCySR (cpd26578): formula C15H18N3O5S, charge -1, mass 353.0; SMILES CC(=O)N[C@@H](CSCc1c(C)c(=O)n2c(=O)c(C)c(C)n12)C(=O)[O-]; InChIKey OCWISULNZLQXBL-NSHDSACASA-M; synonyms bimane N-acetyl-L-cysteinyl conjugate; bimane N-acetylcysteinyl conjugate; MetaCyc CPD1G-185; reaction: H2O + MSmB <=> H+ + 1-O-(2-Amino-2-deoxy-alpha-D-glucopyranosyl)-1D-myo-inositol + AcCySR (rxn26582)
trehalose-di-mycolate (cpd26592): formula C130H250O15, charge 0, mass 2050.0; SMILES CCCCCCCCCCCCCCCCCCCCCCCCCC(O)C(CCCCCCCCCCC1CC1CCCCCCCCCCCCCCCCCC)C(=O)OC[C@H]1O[C@H](O[C@H]2O[C@H](COC(=O)C(CCCCCCCCCCC3CC3CCCCCCCCCCCCCCCCCC)C(O)CCCCCCCCCCCCCCCCCCCCCCCCC)[C@@H](O)[C@H](O)[C@H]2O)[C@H](O)[C@@H](O)[C@@H]1O; InChIKey XETCRXVKJHBPMK-MJSODCSWSA-N; synonyms a trehalose-di-mycolate; MetaCyc CPD1G-833
trehalose-cis-methoxy-di-mycolate (cpd26593): formula C182H354O17, charge 0, mass 2810.0; SMILES CCCCCCCCCCCCCCCCCCCCCCCCC(C(=O)OC[C@H]1O[C@H](O[C@H]2O[C@H](COC(=O)C(CCCCCCCCCCCCCCCCCCCCCCCC)C(O)CCCCCCCCCCCCCCCCCC3CC3CCCCCCCCCCCCCCCCC(OC)C(C)CCCCCCCCCCCCCCCCCC)[C@@H](O)[C@H](O)[C@H]2O)[C@H](O)[C@@H](O)[C@@H]1O)C(O)CCCCCCCCCCCCCCCCCC1CC1CCCCCCCCCCCCCCCCC(OC)C(C)CCCCCCCCCCCCCCCCCC; InChIKey RZQKBZRYWGQSEN-BNGQEBJNSA-N; MetaCyc CPD1G-852; reaction: 2 trehalose-cis-methoxy-mono-mycolate <=> TRHL + trehalose-cis-methoxy-di-mycolate (rxn26542)
trehalose-trans-methoxy-di-mycolate (cpd26594): formula C184H358O17, charge 0, mass 2838.0; SMILES CCCCCCCCCCCCCCCCCCCCCCCCCCC(C(=O)OC[C@H]1O[C@H](O[C@H]2O[C@H](COC(=O)C(CCCCCCCCCCCCCCCCCCCCCCCCCC)[C@H](O)CCCCCCCCCCCCCCCC3CC3C(C)CCCCCCCCCCCCCCCC(OC)C(C)CCCCCCCCCCCCCCCCCC)[C@@H](O)[C@H](O)[C@H]2O)[C@H](O)[C@@H](O)[C@@H]1O)[C@H](O)CCCCCCCCCCCCCCCC1CC1C(C)CCCCCCCCCCCCCCCC(OC)C(C)CCCCCCCCCCCCCCCCCC; InChIKey FNZDDVMFMYQUNU-XCLGSGGLSA-N; MetaCyc CPD1G-853; reaction: 2 trehalose-trans-methoxy-mono-mycolate <=> TRHL + trehalose-trans-methoxy-di-mycolate (rxn26544)
trehalose-cis-keto-di-mycolate (cpd26595): formula C184H354O17, charge 0, mass 2834.0; SMILES CCCCCCCCCCCCCCCCCCCCCCCCC(C(=O)OC[C@H]1O[C@H](O[C@H]2O[C@H](COC(=O)C(CCCCCCCCCCCCCCCCCCCCCCCC)[C@H](O)CCCCCCCCCCCCCCCCCCCC3CC3CCCCCCCCCCCCCCCCC(=O)C(C)CCCCCCCCCCCCCCCCCC)[C@@H](O)[C@H](O)[C@H]2O)[C@H](O)[C@@H](O)[C@@H]1O)[C@H](O)CCCCCCCCCCCCCCCCCCCC1CC1CCCCCCCCCCCCCCCCC(=O)C(C)CCCCCCCCCCCCCCCCCC; InChIKey JMEGKOQDFJPDPC-LZOCTMARSA-N; MetaCyc CPD1G-854; reaction: 2 trehalose-cis-keto-mono-mycolate <=> TRHL + trehalose-cis-keto-di-mycolate (rxn26546)
trehalose-trans-keto-di-mycolate (cpd26596): formula C184H354O17, charge 0, mass 2862.0; SMILES CCCCCCCCCCCCCCCCCCCCCCCCCCC(C(=O)OC[C@H]1O[C@H](O[C@H]2O[C@H](COC(=O)C(CCCCCCCCCCCCCCCCCCCCCCCCCC)[C@H](O)CCCCCCCCCCCCCCCCC3CC3C(C)CCCCCCCCCCCCCCCCC(=O)C(C)CCCCCCCCCCCCCCCCC)[C@@H](O)[C@H](O)[C@H]2O)[C@H](O)[C@@H](O)[C@@H]1O)[C@H](O)CCCCCCCCCCCCCCCCC1CC1C(C)CCCCCCCCCCCCCCCCC(=O)C(C)CCCCCCCCCCCCCCCCC; InChIKey NJKLKFGIEFYPFW-NLWFVDSWSA-N; MetaCyc CPD1G-855; reaction: 2 trehalose-trans-keto-mono-mycolate <=> TRHL + trehalose-trans-keto-di-mycolate (rxn26548)
inactive simvastatin (cpd26601): formula C25H38O5, charge 0, mass 418.0; SMILES CCC(C)(C)C(=O)O[C@H]1C[C@@H](C)C=C2C=C[C@H](C)[C@H](CC[C@@H]3C[C@@H](O)CC(=O)O3)[C@H]21; InChIKey RYMZZMVNJRMUDD-HGQWONQESA-N; synonyms simvastatin; simvastatin lactone; simvastatin predrug; zocor; MetaCyc CPD66-17; reaction: H2O + inactive simvastatin => H+ + active simvastatin (rxn26968)
Hexadecanamide (cpd26615): formula C16H33NO, charge 0, mass 255.0; SMILES CCCCCCCCCCCCCCCC(N)=O; InChIKey HSEMFIZWXHQJAE-UHFFFAOYSA-N; synonyms Amide 16; Cetyl amide; Palmitamide; palmitic amide; MetaCyc CPD6666-3; ChEBI 74475; reaction: H2O + Hexadecanamide => NH3 + Palmitate (rxn55371)
neopentalenoketolactone (cpd26620): formula C15H17O5, charge -1, mass 278.0; SMILES CC1(C)CC2C=C(C(=O)[O-])[C@@H]3CC(=O)OCC(=O)[C@]23C1; InChIKey LWQZJCWSXXFPFZ-UVAUTFSSSA-M; MetaCyc CPDMETA-13642; reaction: neopentalenolactone F <=> neopentalenoketolactone (rxn23092)
quercetin-3-O-rhamnoside-7-O-rhamnoside (cpd26622): formula C27H30O15, charge 0, mass 596.0; SMILES C[C@@H]1O[C@H](Oc2cc(O)c3c(=O)c(O[C@H]4O[C@@H](C)[C@H](O)[C@@H](O)[C@H]4O)c(-c4ccc(O)c(O)c4)oc3c2)[C@H](O)[C@H](O)[C@H]1O; InChIKey GXLQUHPXGLZNGE-VWSLVOSVSA-N; synonyms quercetin-3,7-O-dirhamnoside; quercetin-3-rhamnoside-7-rhamnoside; MetaCyc CPDQT-26; reaction: UDP-L-rhamnose + quercetin 3-O-rhamnoside <=> UDP + quercetin-3-O-rhamnoside-7-O-rhamnoside (rxn27012)
methyl indole-3-carboxylate (cpd26645): formula C10H9NO2, charge 0, mass 175.0; SMILES COC(=O)c1c[nH]c2ccccc12; InChIKey QXAUTQFAWKKNLM-UHFFFAOYSA-N; MetaCyc CPDQT-423; reaction: indole-3-carbinol => methyl indole-3-carboxylate (rxn27078)
indol-3-ylmethyl-glutathione (cpd26647): formula C19H23N4O6S, charge -1, mass 436.0; SMILES [NH3+][C@@H](CCC(=O)N[C@@H](CSCc1c[nH]c2ccccc12)C(=O)NCC(=O)[O-])C(=O)[O-]; InChIKey LLXMBNSNAAVMLO-ZFWWWQNUSA-M; MetaCyc CPDQT-425; reaction: GSH + indole-3-carbinol <=> H2O + indol-3-ylmethyl-glutathione (rxn27080)
indol-3-ylmethyl-cysteine (cpd26649): formula C12H14N2O2S, charge 0, mass 250.0; SMILES [NH3+][C@@H](CSCc1c[nH]c2ccccc12)C(=O)[O-]; InChIKey MKYPFMIOAIZYTQ-JTQLQIEISA-N; synonyms indol-3-ylmethyl-L-cysteine; MetaCyc CPDQT-427; reaction: L-Cysteine + indole-3-carbinol <=> H2O + indol-3-ylmethyl-cysteine (rxn27081)
4-methoxy-3-indolylmethylamine (cpd26656): formula C10H13N2O, charge 1, mass 176.0; SMILES COc1cccc2[nH]cc(C[NH3+])c12; InChIKey YKDYCKHEKOEVJM-UHFFFAOYSA-O; MetaCyc CPDQT-436; reaction: 2 H2O + 4-methoxy-3-indolylmethylisothiocyanate-glutathione <=> L-Glutamate + Glycine + 2-thioxo1,3-thiazolidine-4-carboxylate + 4-methoxy-3-indolylmethylamine (rxn27086)
CPLX-7944 (cpd26660): MetaCyc CPLX-7944; reaction: CoA + VC0771-MONOMER <=> Adenosine 3-5-bisphosphate + CPLX-7944 (rxn21293)
Cr+2 (cpd26661): formula Cr, charge 2, mass 52.0; SMILES [Cr+2]; InChIKey UZEDIBTVIIJELN-UHFFFAOYSA-N; synonyms CrII; chromium(II); MetaCyc CR+2
CRPB-11-Cis-Retinol (cpd26662): formula C20H30OR, charge 0; SMILES *~OC/C=C(C)/C=C\C=C(C)\C=C\C1=C(C)CCCC1(C)C; synonyms an 11-cis retinol-[cellular-retinol-binding-protein]; MetaCyc CRPB-11-Cis-Retinol; reaction: Lecithin + CRPB-11-Cis-Retinol <=> 11-Cis-Retinyl-Esters + 2-Acylglycero-Phosphocholines + Cellular-Retinol-Binding-Proteins (rxn23004)
-biscyclohexanone oxaldihydrazone (cpd26666): formula C14H22N4O2, charge 0, mass 278.0; SMILES O=C(NN=C1CCCCC1)C(=O)NN=C1CCCCC1; InChIKey DSRJIHMZAQEUJV-UHFFFAOYSA-N; synonyms -biscyclohexanone oxalyldihydrazone; N,N'-bis(cyclohexylideneamino)oxamide; bis(cyclohexylidenehydrazide)-ethanedioic acid; biscyclohexanone oxaldihydrazone; cuprizane; cuprizone; oxalic acid -bis(cyclohexanylidenehydrazide); MetaCyc CUPRIZONE
cyclohexylcarbonyl-CoA (cpd26667): formula C28H42N7O17P3S, charge -4, mass 877.0; SMILES CC(C)(COP(=O)([O-])OP(=O)([O-])OC[C@H]1O[C@@H](n2cnc3c(N)ncnc32)[C@H](O)[C@@H]1OP(=O)([O-])[O-])[C@@H](O)C(=O)NCCC(=O)NCCSC(=O)C1CCCCC1; InChIKey QRSKGVRHSLILFG-TYHXJLICSA-J; MetaCyc CYCLOHEXYLCARBONYL-COA
cystamine (cpd26669): formula C4H14N2S2, charge 2, mass 152.0; SMILES [NH3+]CCSSCC[NH3+]; InChIKey APQPRKLAWCIJEK-UHFFFAOYSA-P; MetaCyc CYSTAMINE
Caldesmon-Proteins (cpd26670): synonyms a caldesmon; MetaCyc Caldesmon-Proteins; reaction: H2O + Phosphorylated-Caldesmon-Proteins <=> Phosphate + Caldesmon-Proteins (rxn19249)
Calmodulins (cpd26671): MetaCyc Calmodulins; reaction: ATP + Calmodulins + Ubiquitins <=> PPi + AMP + UBIQUITINN-CALMODULIN (rxn27403)
Carboxylic-esters (cpd26676): formula CO2R2, charge 0; SMILES *OC(*)=O; MetaCyc Carboxylic-esters; reaction: H2O + Carboxylic-esters <=> Alcohols + Carboxylates (rxn19254)
Carotenoid-epsilon-end-group (cpd26678): MetaCyc Carotenoid-epsilon-end-group; reaction: Carotenoid-psi-end-group <=> Carotenoid-epsilon-end-group (rxn22948)
Castasterone-Sulfates (cpd26681): formula C28H44O5R4, charge 0; SMILES *O[C@H]([C@@H](C)[C@H]1CC[C@H]2[C@@H]3CC(=O)[C@H]4C[C@H](O*)[C@H](O*)C[C@]4(C)[C@H]3CC[C@]12C)[C@H](O*)[C@@H](C)C(C)C; synonyms a castasterone-sulfate; MetaCyc Castasterone-Sulfates; reaction: 3-phosphoadenylylsulfate + Castasterone <=> Adenosine 3-5-bisphosphate + Castasterone-Sulfates (rxn21174)
Catechols (cpd26682): formula C6H2O2R4, charge 0; SMILES *c1c(*)c(*)c(O)c(O)c1*; synonyms a 1,2-benzenediol; a 1,2-dihydroxybenzene; an ortho-benzenediol; l; MetaCyc Catechols; reaction: S-Adenosyl-L-methionine + Catechols <=> S-Adenosyl-homocysteine + H+ + Guaiacols (rxn19265)
Chalcones (cpd26687): formula C15H11O4R, charge 0; SMILES *c1cc(O)cc(O)c1C(=O)/C=C/c1ccc(O)cc1; synonyms a chalcone; a chalconoid; MetaCyc Chalcones; reaction: Chalcones <=> FLAVANONES (rxn19287)
Charged-ASP-tRNAs (cpd26691): formula C32H39N12O24P3R, charge -3; SMILES *OP(=O)([O-])OC[C@H]1O[C@@H](n2ccc(N)nc2=O)[C@H](O)[C@@H]1OP(=O)([O-])OC[C@H]1O[C@@H](n2ccc(N)nc2=O)[C@H](O)[C@@H]1OP(=O)([O-])OC[C@H]1O[C@@H](n2cnc3c(N)ncnc32)[C@H](O)[C@@H]1OC(=O)[C@@H]([NH3+])CC(=O)[O-]; synonyms L-ASPARTYL-TRNA(ASP); an L-aspartyl-[tRNAasp]; MetaCyc Charged-ASP-tRNAs; reaction: ATP + L-Aspartate + ASP-tRNAs <=> PPi + AMP + H+ + Charged-ASP-tRNAs (rxn19211)